Automatic matches of the figure's words to Homo sapiens gene names (unchecked): CTNNB1, TERT, WNT1, WNT2, WNT2B, WNT3, WNT3A, WNT4, WNT6, WNT7A, WNT7B, WNT8A, WNT8B, WNT9A, WNT9B, WNT10A, WNT10B, WNT11, WNT16, WNT5A, WNT5B, CXCR1, MIR34A, GSK3A, GSK3B, DDR1, DDR2

Caption: A positive feedback loop connects WNT and telomere capping. In normal healthy cells, telomeres have sufficient length and shelterin occupancy to ensure the capped state, which in turn supports normal expression of WNT pathway components. This positive feedback loop is highlighted by the shaded box. As telomeres shorten, they begin to uncap, activating DNA damage responses (DDRs). The DDR upregulates miR-34a, which has many targets including WNT pathway factors, leading to the downregulation of WNT pathway factors and target genes, including those expressing the shelterins TRF1, TRF2, TIN2, and POT1. Thus, the normal mutual support between WNT signaling and telomere capping is lost. Reactivating the WNT pathway using agonists such as GSK-3 inhibitors upregulates shelterins, which promote telomere capping, thus restoring the beneficial feedback. Furthermore, in cells that can express some telomerase (e.g., normal, but also DKC1 mutant, epithelial stem cells), upregulation of TERT by WNT (top pathway) can elevate telomerase activity, thus lengthening telomeres and further promoting capping.
Paper: A regulatory loop connecting WNT signaling and telomere capping: possible therapeutic implications for dyskeratosis congenita. Rafael Jesus Fernandez, et al. Ann N Y Acad Sci. ;1418(1):56-68. PMC7899295, F1
Pathway figure: Positive feedback loop connects WNT and telomere capping
